Ligand: PD-135158
Type: synthetic organic

Targets:
1. CCK1 receptor [Cckar] (antagonist; pIC50 5.9; rat; PMID 1975695)
2. CCK2 receptor [CCKBR] (antagonist; pIC50 8.9; human; PMID 8914862)